Participants:
- 2-oxo-3-sulfanylpropanoate [3-mercaptopyruvate]: CHEBI:57678; formula C3H3O3S, charge -1; SMILES O=C([O-])C(=O)CS
- L-kynurenine [L-kynurenine zwitterion]: CHEBI:57959; formula C10H12N2O3, charge 0; SMILES Nc1ccccc1C(=O)C[C@H]([NH3+])C(=O)[O-]
- 4-(2-aminophenyl)-2,4-dioxobutanoate: CHEBI:58147; formula C10H8NO4, charge -1; SMILES Nc1ccccc1C(=O)CC(=O)C(=O)[O-]
- L-cysteine [L-cysteine zwitterion]: CHEBI:35235; formula C3H7NO2S, charge 0; SMILES [NH3+][C@@H](CS)C(=O)[O-]
Reaction SMILES (left to right): O=C([O-])C(=O)CS.NC1=CC=CC=C1C(=O)C[C@H]([NH3+])C(=O)[O-]>>NC1=C(C(=O)CC(=O)C(=O)[O-])C=CC=C1.[NH3+][C@@H](CS)C(=O)[O-]
Status: approved, chemically balanced.

Literature: PMID:18620547

These participants make up RHEA:69108: 2-oxo-3-sulfanylpropanoate + L-kynurenine = 4-(2-aminophenyl)-2,4-dioxobutanoate + L-cysteine
Comment: RHEA:69108 part of RHEA:69104
